Toluene Pathway in Pseudomonas putida
Subsystem of Taffi2014 - Extension of metabolic reconstruction of Pseudomonas putida KT2440 with aerobic pathway of PCBs degradation (BioModels MODEL1407250000), a genome-scale metabolic model of Pseudomonas putida. It holds 32 reactions and 16 genes.

- Catechol + O2 => 2-Hydroxymuconate semialdehyde in the cytoplasm. catechol 2,3-dioxygenase (EC 1.13.11.2), encoded by pWW0_097. PMID 7934920, 2669630.
- 2-Hydroxymuconate semialdehyde + H2O + Nicotinamide adenine dinucleotide => 2-Hydroxymuconate + 3 H+ + Nicotinamide adenine dinucleotide - reduced in the cytoplasm. 2-Hydroxymuconate semialdehyde (EC 1.2.1.85), encoded by pWW0_096. PMID 7934920, 2669630.
- 2-Hydroxymuconate <=> 4-oxalocrotonate in the cytoplasm. 4-oxalocrotonate tautomerase (EC 5.3.2.6), encoded by pWW0_090. PMID 7934920, 2669630.
- H+ + 4-oxalocrotonate => CO2 + 2-Oxopent-4-enoate in the cytoplasm. 4-oxalocrotonate decarboxylase, encoded by pWW0_091. PMID 7934920, 2669630.
- H2O + 2-Oxopent-4-enoate => 4-Hydroxy-2-oxopentanoate in the cytoplasm. 2-oxopent-4-enoate hydratase (EC 4.2.1.80), encoded by pWW0_094. PMID 7934920, 2669630.
- 4-Hydroxy-2-oxopentanoate => Acetaldehyde + Pyruvate in the cytoplasm. 4-hydroxy-2-oxopentanoate aldolase (EC 4.1.2, 4.1.2.n4, 4.1.3.39), encoded by pWW0_092. PMID 7934920, 2669630.
- Acetaldehyde + Coenzyme A + Nicotinamide adenine dinucleotide <=> Acetyl-CoA + H+ + Nicotinamide adenine dinucleotide - reduced in the cytoplasm. acetaldehyde dehydrogenase (acetylating) (EC 1.2.1.10), encoded by pWW0_093. PMID 7934920, 2669630.
- 2-Hydroxymuconate semialdehyde + H2O => Formate + 2 H+ + 2-Oxopent-4-enoate in the cytoplasm. 2-hydroxymuconic semi-aldehyde (EC 3.7.1.9), encoded by pWW0_095. PMID 7934920, 2669630.
- H+ + m-Xylene + Nicotinamide adenine dinucleotide - reduced + O2 => 3-methylbenzyl alcohol + H2O + Nicotinamide adenine dinucleotide in the cytoplasm. toluene monooxygenase (pWW0) (EC 1.14.13.-, 1.14.13.), encoded by (pWW0_130) and (pWW0_129). PMID 7934920, 2669630.
- 3-methylbenzyl alcohol + Nicotinamide adenine dinucleotide => 3-Methylbenzaldehyde + H+ + Nicotinamide adenine dinucleotide - reduced in the cytoplasm. Benzyl alcohol dehydrogenase (EC 1.1.1.90), encoded by pWW0_128. PMID 7934920, 2669630.
- 3-Methylbenzaldehyde + H2O + Nicotinamide adenine dinucleotide => 2 H+ + m-toluate + Nicotinamide adenine dinucleotide - reduced in the cytoplasm. Benzaldehyde dehydrogenase (EC 1.2.1.7), encoded by pWW0_131. PMID 7934920, 2669630.
- H+ + m-toluate + Nicotinamide adenine dinucleotide - reduced + O2 => 1,2-Dihydroxy-3-methylcyclohexa-3,5-dienecarboxylate + Nicotinamide adenine dinucleotide in the cytoplasm. benzoate 1,2-dioxygenase (EC 1.14.12.10), encoded by (pWW0_102) and (pWW0_101) and (pWW0_100). PMID 7934920, 2669630.
- 1,2-Dihydroxy-3-methylcyclohexa-3,5-dienecarboxylate + Nicotinamide adenine dinucleotide => 3-Methylcatechol + CO2 + Nicotinamide adenine dinucleotide - reduced in the cytoplasm. 1,2-dihydrodihydroxybenzoate dehydrogenase (EC 1.3.1.-), encoded by pWW0_099. PMID 7934920, 2669630.
- 3-Methylcatechol + O2 => 2-Hydroxy-6-keto-2,4-heptadienoate + H+ in the cytoplasm. catechol 2,3-dioxygenase (m-xylene) (EC 1.13.11.2), encoded by pWW0_097. PMID 7934920, 2669630.
- 2-Hydroxy-6-keto-2,4-heptadienoate + H2O => Acetate + 2-Hydroxy-2,4-pentadienoate + H+ in the cytoplasm. 2-hydroxymuconic semi-aldehyde (m-xylene) (EC 3.7.1, 3.7.1.-), encoded by pWW0_095. PMID 7934920, 2669630.
- 2-Hydroxy-2,4-pentadienoate + H2O => 4-Hydroxy-2-oxovalerate in the cytoplasm. 2-oxopent-4-enoate hydratase(m-xylene) (EC 4.2.1.80), encoded by pWW0_094. PMID 7934920, 2669630.
- 4-Hydroxy-2-oxovalerate => Acetaldehyde + Pyruvate in the cytoplasm. 4-hydroxy-2-oxopentanoate aldolase(m-xylene), encoded by pWW0_092. PMID 7934920, 2669630.
- H+ + Nicotinamide adenine dinucleotide - reduced + O2 + p-methyltoluene => 4-methylbenzyl alcohol + H2O + Nicotinamide adenine dinucleotide in the cytoplasm. toluene monooxygenase (pWW0) (EC 1.14.13.-, 1.14.13.), encoded by (pWW0_130) and (pWW0_129). PMID 7934920, 2669630.
- 4-methylbenzyl alcohol + Nicotinamide adenine dinucleotide => p-methylbenzaldehyde + H+ + Nicotinamide adenine dinucleotide - reduced in the cytoplasm. Benzyl alcohol dehydrogenase (EC 1.1.1.90), encoded by pWW0_128. PMID 7934920, 2669630.
- p-methylbenzaldehyde + H2O + Nicotinamide adenine dinucleotide => 2 H+ + Nicotinamide adenine dinucleotide - reduced + p-toluate in the cytoplasm. Benzaldehyde dehydrogenase (EC 1.2.1.7), encoded by pWW0_131. PMID 7934920, 2669630.
- H+ + Nicotinamide adenine dinucleotide - reduced + O2 + p-toluate => cis-1,2-Dihydroxy-4-methylcyclohexa-3,5-diene-1-carboxylate + Nicotinamide adenine dinucleotide in the cytoplasm. benzoate 1,2-dioxygenase (EC 1.14.12.10), encoded by (pWW0_102) and (pWW0_101) and (pWW0_100). PMID 7934920, 2669630.
- cis-1,2-Dihydroxy-4-methylcyclohexa-3,5-diene-1-carboxylate + Nicotinamide adenine dinucleotide => 4-Methylcatechol + CO2 + Nicotinamide adenine dinucleotide - reduced in the cytoplasm. 1,2-dihydrodihydroxybenzoate dehydrogenase (EC 1.3.1.67), encoded by pWW0_099. PMID 7934920, 2669630.
- 4-Methylcatechol + O2 => H+ + 2-Hydroxy-5-methyl-cis,cis-muconic semialdehyde in the cytoplasm. catechol 2,3-dioxygenase (EC 1.13.11.2), encoded by pWW0_097. PMID 7934920, 2669630.
- H2O + 2-Hydroxy-5-methyl-cis,cis-muconic semialdehyde + Nicotinamide adenine dinucleotide => 2 H+ + 2-Hydroxy-5-methyl-cis,cis-muconate + Nicotinamide adenine dinucleotide - reduced in the cytoplasm. 2-Hydroxymuconate semialdehyde (EC 1.2.1.32), encoded by pWW0_096. PMID 7934920, 2669630.
- 2-Hydroxy-5-methyl-cis,cis-muconate <=> 2-oxo-5-methyl-cis-muconate in the cytoplasm. 4-oxalocrotonate tautomerase (pXylene) (EC 5.3.2.6), encoded by pWW0_090. PMID 7934920, 2669630.
- 2-oxo-5-methyl-cis-muconate + H+ => 2-Hydroxy-cis-hex-2,4-dienoate + CO2 in the cytoplasm. 4-oxalocrotonate decarboxylase(p-xylene) (EC 4.1.1.77), encoded by pWW0_091. PMID 7934920, 2669630.
- 2-Hydroxy-cis-hex-2,4-dienoate + H2O => 4-Hydroxy-2-oxohexanoic acid in the cytoplasm. 2-oxopent-4-enoate hydratase(p-xylene) (EC 4.2.1.80), encoded by pWW0_094. PMID 7934920, 2669630.
- 4-Hydroxy-2-oxohexanoic acid => Propanal + Pyruvate in the cytoplasm. 4-hydroxy-2-oxopentanoate aldolase(p-xylene) (EC 4.1.2, 4.1.2.n4, 4.1.3.39), encoded by pWW0_092. PMID 7934920, 2669630.
- H2O + 2-Hydroxy-5-methyl-cis,cis-muconic semialdehyde => 2-Hydroxy-cis-hex-2,4-dienoate + Formate + H+ in the cytoplasm. 2-hydroxymuconic semi-aldehyde (p-xylene) (EC 3.7.1.9), encoded by pWW0_095. PMID 7934920, 2669630.
- H+ + Nicotinamide adenine dinucleotide - reduced + O2 + Toluene => Benzyl alcohol + H2O + Nicotinamide adenine dinucleotide in the cytoplasm. toluene monooxygenase (pWW0) (EC 1.14.13, 1.14.13.), encoded by (pWW0_130) and (pWW0_129). PMID 7934920, 2669630.
- Benzyl alcohol + Nicotinamide adenine dinucleotide => Benzaldehyde + H+ + Nicotinamide adenine dinucleotide - reduced in the cytoplasm. Benzyl alcohol dehydrogenase (EC 1.1.1.90), encoded by pWW0_128. PMID 7934920, 2669630.
- Benzaldehyde + H2O + Nicotinamide adenine dinucleotide => Benzoate + 2 H+ + Nicotinamide adenine dinucleotide - reduced in the cytoplasm. Benzaldehyde dehydrogenase (EC 1.2.1.28, 1.2.1.29), encoded by pWW0_131. PMID 7934920, 2669630.